# Verofylline (USAN/INN)
KEGG drug D06291

[Properties]
  Formula: C12H18N4O2
  Exact mass: 250.1430
  Mol weight: 250.30

[Efficacy]
  Antiasthmatic, Bronchodilator

[Class]
  Respiratory system agent
  DG01616  Xanthine derivative
  DG01609  Xanthine-type bronchodilator

[Classification]
  Drug groups > Respiratory system agent > DG01616  Xanthine derivative > DG01609  Xanthine-type bronchodilator

[Comment]
  Xanthine derivative

[Cross-references]
  CAS: 66172-75-6
  PubChem: 47207948
  LigandBox: D06291
  NIKKAJI: J252.791J
